mannitol dehydrogenase
EC 1.1.1.255
Class: Oxidoreductases > Acting on the CH-OH group of donors > With NAD+ or NADP+ as acceptor
Systematic name: mannitol:NAD+ 1-oxidoreductase
Also called: MTD; NAD+-dependent mannitol dehydrogenase

## Reaction
D-mannitol + NAD+ = D-mannose + NADH + H+

## Reactions in KEGG
Mannitol + NAD+ <=> D-Mannose + NADH + H+ (R07135)

## Substrates
D-mannitol; NAD+

## Products
D-mannose; NADH; H+

## Comment
The enzyme from Apium graveolens (celery) oxidizes alditols with a minimum requirement of 2R chirality at the carbon adjacent to the primary carbon undergoing the oxidation. The enzyme is specific for NAD+ and does not use NADP+.

## Orthologs
mannitol dehydrogenase (MTD, K00095)

## History
EC 1.1.1.255 created 2000

## References
Stoop JM and Pharr DM. Partial purification and characterization of mannitol: mannose 1-oxidoreductase from celeriac (Apium graveolens var. rapaceum) roots. Arch Biochem Biophys 298:612-9 (1992) PMID:1416989
Stoop JM et al. Purification of NAD-dependent mannitol dehydrogenase from celery suspension cultures. Plant Physiol 108:1219-25 (1995) PMID:7630943
Williamson JD et al. Sequence analysis of a mannitol dehydrogenase cDNA from plants reveals a function for the pathogenesis-related protein ELI3. Proc Natl Acad Sci U S A 92:7148-52 (1995) PMID:7638158
Stoop JMH et al. Substrate specificity of the NAD-dependent mannitol dehydrogenase from celery. Phytochemistry 43:1145-1150 (1996)
